Cell cycle map: APOPTOSIS ENTRY module
Atlas of Cancer Signalling Network. Organism: Homo sapiens.

APOPTOSIS_ENTRY module This module describes the regulation network around p53 activity. Upon DNA damage, stress-related signals or oncogenic stimulus, this pathway is activated. E2F1 induces the transcription of components of the apoptosis pathway such as p53 and p14ARF. When p53 level is high, mediated by p14ARF, the cell cycle arrests and waits for DNA to be repaired. If the repair takes too long, apoptosis is activated.

Interactions:
1. WEE1 [nucleus] => WEE1 {phosphorylated} [nucleus] (catalysed by CHEK1 {phosphorylated at S317, phosphorylated at S345} [nucleus], cyclin B1*/CDC2 (cyclin B1:CDC2 {phosphorylated at Thr161}) [nucleus]; phosphorylation and inactivation of Wee1 kinase (yeast) Cyclin B phosphorylates Myt1 in vitro; PMID 8515817, 15070733, 7681363, 9268380)
2. NBS1 [nucleus] => NBS1 {phosphorylated} [nucleus] (catalysed by ATM {phosphorylated at Ser 1981} [nucleus]; PMID 12814430, 12861053)
3. ATM {phosphorylated at Ser 1981} [nucleus] + NBS1 {phosphorylated} [nucleus] => ATM/NBS1 (ATM {phosphorylated at Ser 1981}:NBS1 {phosphorylated}) [nucleus] (association)
4. CHEK2 [nucleus] => CHEK2 {phosphorylated at Thr68} [nucleus] (catalysed by ATM/NBS1 (ATM {phosphorylated at Ser 1981}:NBS1 {phosphorylated}) [nucleus]; Phosphorylation initiated by E2F1. E2F1 stimulates ATM to phosphorylate p53 (and Chk2); PMID 15024084, 15140942, 12773400, 10973490)
5. p53 [nucleus] => p53 {phosphorylated at Ser15} [nucleus] (catalysed by CHEK2 {phosphorylated at Thr68} [nucleus], ATM/NBS1 (ATM {phosphorylated at Ser 1981}:NBS1 {phosphorylated}) [nucleus], ATR [nucleus]; ATM phosphorylates p53 in case of DNA double-strand breaks. ATR phosphorylates p53 in case of other types of DNA damages. E2F1 stimulates ATM to phosphorylate p53 (and Chk2); PMID 15024084, 15140942, 9843217, 9733515, 9733514)
6. p53 {phosphorylated at Ser15} [nucleus] => p53 {phosphorylated at Ser15, phosphorylated at Ser20} [nucleus] (catalysed by CHEK1 {phosphorylated at S317, phosphorylated at S345} [nucleus], CHEK2 {phosphorylated at Thr68} [nucleus]; PMID 15024084, 15140942)
7. CDC25C {phosphorylated} [nucleus] => CDC25C {phosphorylated at Ser216, phosphorylated} [nucleus] (catalysed by CHEK1 {phosphorylated at S317, phosphorylated at S345} [nucleus], CHEK2 {phosphorylated at Thr68} [nucleus]; Inactivated by phosphorylation by CHEK1 and CHEK2 Phosphorylation by CyclinB-CDC2; PMID 12478465, 12814430, 9278512, 9836640, 9889122, 11313986)
8. E2F1/DP1*/PCAF (DP1:PCAF:E2F1 {acetylated at Lys}) [nucleus] => PCAF [nucleus] + E2F1/DP1 (E2F1 {acetylated at Lys, phosphorylated at Ser364}:DP1) [nucleus] (dissociation; catalysed by CHEK2 {phosphorylated at Thr68} [nucleus], CHEK2 [nucleus]; Protein stabilized by phosphorylation.; PMID 15838517, 15140942)
9. ATM [nucleus] => ATM {phosphorylated at Ser 1981} [nucleus] (catalysed by ATM [nucleus]; Auto-phosphorylation catalysed by E2F1 Autophosphorylation of ATM within dimeric ATM complexes; PMID 15829956, 15140942, 15024084, 12556884)
10. MDM2 [nucleus] => MDM2 {phosphorylated at S395} [nucleus] (catalysed by ATM {phosphorylated at Ser 1981} [nucleus]; MDM2 phosphorylation by ATM inhibits its interaction with p53 Phosphorylation at Ser395; PMID 15140942, 11331603)
11. E2F1/DP1*/PCAF (DP1:PCAF:E2F1 {acetylated at Lys}) [nucleus] => E2F1/DP1 (DP1:E2F1 {acetylated at Lys, phosphorylated at Ser31}) [nucleus] + PCAF [nucleus] (dissociation; catalysed by ATM {phosphorylated at Ser 1981} [nucleus], ATR [nucleus]; Upon DNA damage, E2F is stabilized by ATM phosphorylation. 14-3-3 tau mediates E2F1 stabilization. 14-3-3 tau interacts with ATM-phosphorylated E2F1 during DNA damage and inhibits E2F1 ubiquitination. 14-3-3 tau is also required for expression and induction of E2F1 apoptotic targets, such as p73, Apaf-1, and caspases, during DNA damage.; PMID 15838517, 15140942, 15494392)
12. E2F1 [nucleus] + p14ARF [nucleus] => E2F1/p14ARF (E2F1:p14ARF) [nucleus] (association; E2F1 sequestrated by ARF in the nucleolus.; PMID 16135794, 12446760)
13. E2F1 [nucleus] => (degraded) (catalysed by p14ARF [nucleus]; p14ARF induce the degradation of E2F1, E2F2 and E2F3 via the proteasome; PMID 11274364)
14. E2F1/p14ARF (E2F1:p14ARF) [nucleus] => E2F1/p14ARF (E2F1:p14ARF) [nucleole] (transport; E2F1 sequestrated by ARF in the nucleolus.; PMID 16135794, 12446760)
15. MDM2 [nucleus] + p14ARF [nucleus] => p14ARF:MDM2 [nucleus] (association; PMID 12210082, 10498883)
16. DP1 [nucleus] + p14ARF [nucleus] => p14ARF*/DP1 (DP1:p14ARF) [nucleus] (association; Competition between ARF and E2F1 to bind DP1. ARF relocalize DP1 from the cytoplasm to the nucleolus; PMID 16135794, 12446760)
17. p14ARF:MDM2 [nucleus] => p14ARF:MDM2 [nucleole] (transport; PMID 12210082, 10498883)
18. p14ARF*/DP1 (DP1:p14ARF) [nucleus] => p14ARF*/DP1 (DP1:p14ARF) [nucleole] (transport; Cell cycle inhibition by sequestration of DP1 in the nucleolus.; PMID 16135794, 12446760)
19. CHEK1 [nucleus] => CHEK1 {phosphorylated at S317, phosphorylated at S345} [nucleus] (catalysed by ATR [nucleus]; Phosphorylation by ATR at Ser-317 et Ser-345; PMID 15024084, 15190204, 10859163, 11090622, 11390642, 15279789, 12781359, 15272308, 12766152, 16431910, 10859164, 16360315)
20. p53 [nucleus] + MDM2 [nucleus] => MDM2:p53 [nucleus] (association; catalysed by AKT1 [nucleus]; Phosphorylations on p53 prevent its binding to MDM2. MDM2 phosphorylation by AKT favors the binding of MDM2 to p53 and its following degradation.; PMID 15140942, 15574337)
21. MDM2:p53 [nucleus] => p53:MDM2 [Cytosol] (transport; PMID 9819415)
22. p53:MDM2 [Cytosol] => p53 [Cytosol] + MDM2 [Cytosol] (several steps; MDM2 = ubiquitin-ligase, regulates p53 stability: induice its degradation via the proteasome.; PMID 15024084)
23. MDM2 [Cytosol] => MDM2 [nucleus] (transport; PMID 9819415)
24. p53 [Cytosol] => (degraded) (PMID 9819415)

Genes: TFDP1, KAT2B, E2F1, CCNB1, CCNB2, CCNB3, ATM, CDKN2A, NBN, TP53, MDM2, CDK1, WEE1, CDC25C, AKT1, CHEK1, CHEK2, ATR